Regulon: IolR regulon
Species: Bacillus subtilis subsp. subtilis str. 168
Database: RegPrecise 3
Biological process: Inositol utilization
Effector: 2-deoxy-5-keto-D-gluconate 6-phosphate
Regulator family: DeoR
Regulator locus tag: BSU39770
Regulog: IolR - Bacillales
Regulator type: Transcription factor
Regulation mode: repressor
Size: 12 genes in 2 operons
Method: comparative genomics reconstruction; positions are relative to the first gene's start codon

Regulated operons:
Operon iolR-iolS
  Site: ACTATTGATTAACTTTTGGTTT at -69 (score -1.5)
  iolR (BSU39770): Transcriptional regulator of myo-inositol utilization, DeoR family
  iolS (BSU39780): Oxidoreductase
Operon iolA-iolB-iolC-iolD-iolE-iolF-iolG-iolH-iolI-iolJ
  Site: TAACCAAGAAATGACCAAAAAG at -196 (score 6.4)
  iolA (BSU39760): Methylmalonate-semialdehyde dehydrogenase (EC 1.2.1.27)
  iolB (BSU39750): 5-deoxy-glucuronate isomerase (EC 5.3.1.-)
  iolC (BSU39740): 5-keto-2-deoxygluconokinase (EC 2.7.1.92)
  iolD (BSU39730): 3D-(3,5/4)-trihydroxycyclohexane-1,2-dione hydrolase
  iolE (BSU39720): Inosose dehydratase (EC 4.2.1.44)
  iolF (BSU39710): Minor myo-inositol transporter IolF
  iolG (BSU39700): Myo-inositol 2-dehydrogenase 1 (EC 1.1.1.18)
  iolH (BSU39690): putative sugar-phosphate epimerase/isomerase IolH
  iolI (BSU39680): Inosose isomerase (EC 5.3.99.-)
  iolJ (BSU39670): 5-keto-2-deoxy-D-gluconate-6 phosphate aldolase (EC 4.1.2.29)
